Distinct Cell-specific Roles of NOX2 and MyD88 in Epileptogenesis
Distinct Cell-specific Roles of NOX2 and MyD88 in Epileptogenesis. Cayo Almeida, et al. Front Cell Dev Biol. 2022;10:926776. PMC9289522, F1

Distinct roles of MyD88 and NOX2 in neurons, astrocytes and microglia. (A) In microglia, (i) N-methyl-D-aspartate receptors (NMDAr) promote a calcium inflow, which leads to the production of mitochondrial reactive oxygen species (ROS) via ERK-PLA2. The activation of metabotropic glutamatergic receptors from group II (mGluR3) and group III (mGluR4, 6, 7, 8) induces NOX2 activation throughout Gi/Go alpha subunit. (ii) NOX2 can be activated by receptors of damage-associated molecular patterns (DAMPs) G-protein-dependent (GPCRs), i.e., N-formyl peptide receptors (FPRs) and P2Y receptors (P2YRs) via RAC, followed by phosphorylation of p47phox (p47) and migration to the membrane along with p67phox (p67) and p40phox (p40), resulting in ROS production. (iii) H2O2 produced from hydrogen and O2 can cross membranes to participate in biochemistry reactions. (iv) Stimulation by DAMPs or cytokines throughout Toll-like Receptor 2 (TLR2) and interleukin-1 receptor (IL-1R), activates an intracellular signaling pathway involving the protein adaptor myeloid differentiation primary response 88 (MyD88). Specific consequences occur in microglia, such as NOX2 activation via IRAK4-RAC pathways. (v) NF-κB/RAC transcription factors promote the expression of chemokines CXCL8, IL-6, TNFα, and Pro IL-1β. The latter is transformed into mature IL-1β by the NLRP3 inflammasome dependent on calcium and ROS. The consequences are immune cell recruiting and microglia polarization. (B) Activation of NOX2 in neurons occurs (i) by NMDAr (containing subunit GluN2B) via PI3K-PKC and/or (ii) by DAMPs receptors (FPRs and P2YRs). (iii) H2O2 produced from hydrogen and O2 induces long-term potentiation (LTP) and long-term depression (LTD.) in physiological situations. However, a high concentration of ROS, e.g., in status epilepticus (SE), results in neural DNA damage by oxidation of sulfhydryl compounds (–SH) and cell death due to influx of H2O2 to the nucleus. In astrocytes, (iv) MyD88 activation by TLR4 is followed by NF-κB/RAC transcription factors assembly, (v) promoting the expression of IL-6, TNFα, and Pro IL-1β. The latter is transformed into mature IL-1β by the NLRP3 inflammasome dependent on calcium and ROS. The consequences include ions and neurotransmitters unbalance, astrocytic hypertrophy, and blood-brain barrier (BBB) changes. The illustrations were obtained using BioRender software.

Possible Homo sapiens genes, matched automatically to the figure's text: MYD88, TLR2, IRAK4, TLR4, NLRP3
Possible Mus musculus genes, matched automatically to the figure's text: Myd88, Tlr2, Irak4, Tlr4, Nlrp3
